Organism: Homo sapiens

Regulation collected from pathway and interaction resources:
1. SREBF1 (Sterol regulatory element-binding protein 1) induces transcription of [this gene product] [ExTRI, GEREDB, NTNU.Curated; PMID 20385813, 21547936]
2. MLXIPL (Carbohydrate-responsive element-binding protein) induces transcription of [this gene product] [ExTRI, NTNU.Curated; PMID 22338072]
3. NR1H3 (Oxysterols receptor LXR-alpha) induces transcription of [this gene product] [NTNU.Curated; PMID 21547936]
4. Small molecules without a cited paper, each acts on [this gene product]: 126941, 2723601, 30323, 31703, 5755, 5978, 6253, 667490 [CancerDrugsDB]

Intercellular roles and location: intracellular, transmembrane

Target: PNPLA3
Identifier: Q9NST1
Protein name: 1-acylglycerol-3-phosphate O-acyltransferase PNPLA3